A human disease entry

[Genes]
- BCAP31 (B cell receptor associated protein 31)

[Pathways]
- Protein processing in endoplasmic reticulum (hsa04141)

The disease described above: Deafness, dystonia, and cerebral hypomyelination
KEGG disease H02287
Category: Congenital malformation

Deafness, dystonia, and cerebral hypomyelination (DDCH) is a severe X-linked syndrome, characterized by motor and intellectual disabilities, dystonia, sensorineural deafness, and white-matter changes. Mutations in BCAP31, that encodes BAP31, cause this disease. BAP31 is a chaperone protein involved in several pathways, including ER associated degradation, export of ER proteins to the Golgi apparatus, and programmed cell death.

[Subgroups]
- Contiguous ABCD1/DXS1375E deletion syndrome
- CADDS

[Classification]
- Human diseases in ICD-11 classification > 20 Developmental anomalies > Multiple developmental anomalies or syndromes > LD2H  Syndromic genetic deafness

[Cross-references]
- ICD-11: LD2H.Y
- MeSH: C564508
- OMIM: 300475

[References]
- Cacciagli P et al. Mutations in BCAP31 cause a severe X-linked phenotype with deafness, dystonia, and central hypomyelination and disorganize the Golgi apparatus. Am J Hum Genet 93:579-86 (2013) doi:10.1016/j.ajhg.2013.07.023
- Corzo D et al. Contiguous deletion of the X-linked adrenoleukodystrophy gene (ABCD1) and DXS1357E: a novel neonatal phenotype similar to peroxisomal biogenesis disorders. Am J Hum Genet 70:1520-31 (2002) doi:10.1086/340849
